Reaction catalysed:
- acetoacetate + butanoyl-CoA = acetoacetyl-CoA + butanoate
Rhea reactions: acetoacetate + butanoyl-CoA = acetoacetyl-CoA + butanoate (RHEA:12961)

Swiss-Prot proteins (2 in 1 organisms):
- Clostridium acetobutylicum (strain ATCC 824 / DSM 792 / JCM 1419 / IAM 19013 / LMG 5710 / NBRC 13948 / NRRL B-527 / VKM B-1787 / 2291 / W): ctfA (P33752), ctfB (P23673)

This is EC 2.8.3.9, butyrate--acetoacetate CoA-transferase.
Class: Transferases (EC 2.-.-.-) > Transferring sulfur-containing groups (EC 2.8.-.-) > CoA-transferases (EC 2.8.3.-)
Comments:
- Butanoate, acetoacetate and their CoA thioesters are the preferred substrates, but the enzyme also acts, more slowly, on the derivatives of a number of C2 to C6 monocarboxylic acids.
